Ccl8: innate immunity interactions
Curated in InnateDB. Organism: Mus musculus.

Ccl8 interacts with Ccr5 (physical association). competition binding, ovary cell line, PMID 9139699
Ccl8 interacts with Cebpb (transcriptional regulation; Ccl8 dna). chromatin immunoprecipitation assays, mast cell, bone marrow, PMID 19801677
Ccl8 interacts with Prdm1 (transcriptional regulation; Ccl8 dna). chromatin immunoprecipitation assay, macrophage, bone marrow, PMID 24477914
Yy1 interacts with Ccl8 (physical association; Ccl8 dna). chromatin immunoprecipitation assays, mast cell, bone marrow, PMID 19801677